starch n=300 repeat units (80 repeat units amylose, 220 repeat units amylopectin, corresponds to maize starch) (cpd30041) in ModelSEED biochemistry

Formed in:
- 2 H2O + 300 ADPglucose <=> 300 ADP + 300 H+ + starch n=300 repeat units (80 repeat units amylose, 220 repeat units amylopectin, corresponds to maize starch) (rxn34270)
- H2O + 300 ADPglucose <=> 300 ADP + 300 H+ + starch n=300 repeat units (80 repeat units amylose, 220 repeat units amylopectin, corresponds to maize starch) (rxn35511)
Consumed in:
- 73 H2O + 225 Phosphate + starch n=300 repeat units (80 repeat units amylose, 220 repeat units amylopectin, corresponds to maize starch) <=> 75 D-Glucose + 225 Glucose-1-phosphate (rxn34268)
- 48 H2O + 250 Phosphate + starch n=300 repeat units (80 repeat units amylose, 220 repeat units amylopectin, corresponds to maize starch) <=> 50 D-Glucose + 250 Glucose-1-phosphate (rxn34269)
- 49 H2O + 250 Phosphate + starch n=300 repeat units (80 repeat units amylose, 220 repeat units amylopectin, corresponds to maize starch) <=> 250 Glucose-1-phosphate + 50 alpha-D-Glucose (rxn35507)
- 49 H2O + 250 Phosphate + starch n=300 repeat units (80 repeat units amylose, 220 repeat units amylopectin, corresponds to maize starch) <=> 250 Glucose-1-phosphate + 50 beta-D-Glucose (rxn35508)
- 74 H2O + 225 Phosphate + starch n=300 repeat units (80 repeat units amylose, 220 repeat units amylopectin, corresponds to maize starch) <=> 225 Glucose-1-phosphate + 75 alpha-D-Glucose (rxn35509)
- 74 H2O + 225 Phosphate + starch n=300 repeat units (80 repeat units amylose, 220 repeat units amylopectin, corresponds to maize starch) <=> 225 Glucose-1-phosphate + 75 beta-D-Glucose (rxn35510)